MALT1: innate immunity interactions
Curated in InnateDB. Organism: Homo sapiens.

- Cleavage reaction involving MALT1 and TNFAIP3 (cleavage; MALT1 as enzyme, TNFAIP3 as enzyme target). protease assay, PMID 18223652
- Complex of 3 interactors (physical association). coimmunoprecipitation, T cell, T-lymphocyte cell line, PMID 17189706
- Complex of 4 interactors (ubiquitination reaction; MALT1 as enzyme, MALT1 as enzyme target, UBE2V2 as enzyme, UBE2N as enzyme). enzymatic study, PMID 14695475
- Complex of 4 interactors (ubiquitination reaction; MALT1 as enzyme, UBE2V2 as enzyme, UBE2N as enzyme). enzymatic study, PMID 14695475
- Complex of 6 interactors (physical association). anti bait coimmunoprecipitation, T cell, T-lymphocyte cell line, PMID 19444310
- MALT1 interacts with BCL10 (physical association). pull down, T cell, T-lymphocyte cell line, PMID 14695475; coimmunoprecipitation, T cell, T-lymphocyte cell line, PMID 14695475; coimmunoprecipitation, B cell, B-lymphoblastoid cell line, PMID 11090634; two hybrid, PMID 11090634; affinity chromatography technology, PMID 19279678; affinity chromatography technology, PMID 11090634; affinity chromatography technology, PMID 19444310; affinity chromatography technology, PMID 20551178; affinity chromatography technology, PMID 21513986; affinity chromatography technology, PMID 18806265; affinity chromatography technology, PMID 11262391; affinity chromatography technology, PMID 17189706; affinity chromatography technology, PMID 23690623; affinity chromatography technology, PMID 24130731; anti bait coimmunoprecipitation, PMID 19118383
- MALT1 interacts with CEBPD (physical association; MALT1 dna). chromatin immunoprecipitation array, keratinocyte, breast, PMID 21072181
- MALT1 interacts with GPS1 (physical association). anti bait coimmunoprecipitation, T cell, T-lymphocyte cell line, PMID 19444310; affinity chromatography technology, PMID 19444310
- MALT1 physically associates with MALT1 (physical association). anti tag coimmunoprecipitation, kidney cell line, PMID 14695475; affinity chromatography technology, PMID 11262391; affinity chromatography technology, PMID 14695475
- MALT1 physically interacts with BCL10 (physical interaction). coimmunoprecipitation, T cell, T-lymphocyte cell line, PMID 18223652; two hybrid, PMID 11090634; pull down, PMID 11090634; affinity chromatography technology, PMID 14695475; fluorescent resonance energy transfer, PMID 18806265
- MALT1 physically interacts with TNFAIP3 (physical interaction). coimmunoprecipitation, T cell, T-lymphocyte cell line, PMID 18223652
- SQSTM1 interacts with MALT1 (physical association). anti bait coimmunoprecipitation, PMID 16874300; anti tag coimmunoprecipitation, PMID 16874300; affinity chromatography technology, PMID 16874300